Organism: Homo sapiens
Location: Mitochondrion inner membrane
General function: Involved in ubiquinol-cytochrome-c reductase activity
Specific function: This protein may be closely linked to the iron-sulfur protein in the complex and function as an iron-sulfur protein binding factor
Domains: UCR_6-4kD (PF08997)

## Associated metabolites
Fe2+; QH2; Ubiquinone-1; Ubiquinone-2

## Gene Ontology
Component: cell part; mitochondrial membrane; membrane; organelle membrane
Function: substrate-specific transmembrane transporter activity; transmembrane transporter activity; ion transmembrane transporter activity; cation transmembrane transporter activity; inorganic cation transmembrane transporter activity; monovalent inorganic cation transmembrane transporter activity; hydrogen ion transmembrane transporter activity; ubiquinol-cytochrome-c reductase activity; transporter activity; electron carrier activity
Process: cellular metabolic process; metabolic process; mitochondrial electron transport, ubiquinol to cytochrome c; generation of precursor metabolites and energy; electron transport chain; respiratory electron transport chain

## References
PMID 14702039, PMID 15489334, PMID 15057824, PMID 9161705

Protein: Cytochrome b-c1 complex subunit 10 (gene UQCR11, UniProt O14957, HMDBP03106, locus 19p13.3); also called Complex III subunit 10, Complex III subunit XI, Ubiquinol-cytochrome c reductase complex 6.4 kDa protein